VAM6 (SGD:S000002235)
GO-CAM causal activity model. Organism: Saccharomyces cerevisiae S288C.

Annotated activities:
- VAM6 has guanyl-nucleotide exchange factor activity; input GTR1 [PMID 19748353]
- VAM6 acts in vacuole organization [PMID 9111041]
- VAM6 acts in vacuole fusion, non-autophagic [PMID 10944212]
- VAM6 acts in regulation of SNARE complex assembly [PMID 18385512]
- VAM6 acts in obsolete vesicle tethering [PMID 27307091]
- VAM6 acts in vesicle-mediated transport [PMID 12730205]
- VAM6 acts in positive regulation of TORC1 signaling [PMID 19748353]
- VAM6 acts in piecemeal microautophagy of the nucleus [PMID 18701704]
- VAM6 has small GTPase binding; input YPT7 [PMID 18809726]
Other statements:
- VAM6 (contributes to phosphatidylinositol binding) [PMID 16601699]
- VAM6 (located in fungal-type vacuole membrane) [PMID 9111041]
- VAM6 (located in fungal-type vacuole) [PMID 11853670]
- VAM6 (located in vacuole-mitochondrion membrane contact site) [PMID 25026035]
- VAM6 (part of HOPS complex) [PMID 10944212]